Candidate Homo sapiens genes, from OCR of the figure and alias matching: LRP6, APC, GSK3B, CTNNB1

Caption: General model for the Wnt/β-catenin signaling pathway and its regulation by the destruction complex. The destruction complex: Axin, Adenomatous polyposis coli (APC), casein kinase 1 α (CK1α), glycogen synthase kinase 3 (GSK3), protein phosphatase 2A (PP2a), and the ubiquitin ligase βTrCP. Membrane receptors: Frizzled (FZD) and low-density lipoprotein receptor-related protein 6 (Lrp6). Dishevelled (Dvl) T-cell factor (TCF).
Paper: Wnt/β-catenin Signaling in Tissue Self-Organization. Kelvin W. Pond, et al. Genes (Basel). 2020 Aug;11(8):939. PMC7464740, F1
Pathway figure: General model for the Wnt/Beta-catenin signaling pathway and its regulation by the destruction complex
